# Deferoxamine (USAN)
KEGG drug D03670

Properties:
* Formula: C25H48N6O8
* Exact mass: 560.3534
* Mol weight: 560.68

Efficacy:
* Antidote (iron), Chelating agent

Interactions:
* DDI search

Class:
* Vitamin and mineral
* DG01692  Chelator
* DG01691  Iron chelator

Classification:
* Anatomical Therapeutic Chemical (ATC) classification > V VARIOUS > V03 ALL OTHER THERAPEUTIC PRODUCTS > V03A ALL OTHER THERAPEUTIC PRODUCTS > V03AC Iron chelating agents > V03AC01 Deferoxamine
* Drug groups > Vitamin and mineral > DG01692  Chelator > DG01691  Iron chelator > DG01159  Deferoxamine

Comment:
* Same as: C06940
* ATC code: V03AC01
* Chemical structure group: DG01159
* Product (DG01159): D01186<JP/US>

Cross-references:
* CAS: 70-51-9
* PubChem: 17397766
* PDB-CCD: KTY[PDBj]
* LigandBox: D03670
* NIKKAJI: J10.199K
